phenyl-phosphate phosphatase/carboxylase subunit gamma
KEGG ortholog K25934
Symbol: ppcC
EC: 4.1.1.123

## Reactions catalysed
Phenolic phosphate + CO2 + H2O <=> 4-Hydroxybenzoate + Orthophosphate (R05603)

## Pathways
Aminobenzoate degradation (map00627)
Microbial metabolism in diverse environments (map01120)

## Functional classification
Enzymes > 4. Lyases > 4.1  Carbon-carbon lyases > 4.1.1  Carboxy-lyases > 4.1.1.123  phenyl-phosphate phosphatase/carboxylase

## References
Schuhle K and Fuchs G. Phenylphosphate carboxylase: a new C-C lyase involved in anaerobic phenol metabolism in Thauera aromatica. J Bacteriol 186:4556-67 (2004) doi:10.1128/JB.186.14.4556-4567.2004
